Glutathione biosynthesis in Arabidopsis thaliana (Mouse-ear cress)

Class: Sulfur metabolism

Sub-pathway: glutathione from L-cysteine and L-glutamate
Step 1 of 2: Glutamate--cysteine ligase, chloroplastic, gene GSH1 (At4g23100), UniProt P46309, EC 6.3.2.2
  L-cysteine + L-glutamate + ATP => gamma-L-glutamyl-L-cysteine + ADP + phosphate + H(+) [RHEA:13285] PMID:15180996
  Regulation: Feedback inhibition by glutathione. Inhibited by buthionine sulfoximine and cystamine.
  Location: Plastid, chloroplast
  Evidence for the pathway: experimental (PMID:15180996)
Step 2 of 2: Glutathione synthetase, chloroplastic, gene GSH2 (At5g27380), UniProt P46416, EC 6.3.2.3
  gamma-L-glutamyl-L-cysteine + glycine + ATP = glutathione + ADP + phosphate + H(+) [RHEA:13557]
  Cofactors: Mg(2+)
  Location: Plastid, chloroplast
